MNXR118056: reaction in the MetaNetX namespace

Reaction: acetyl-CoA + 9 malonyl-CoA + 9 H(+) + a holo acp domain within a [polyketide synthase] = 9 CO2 + 3,5,7,9,11,13,15,17,19-nonaoxoicosanoyl-[PKS-acp] + 10 CoA
Mass and charge balanced.
Compounds:
- acetyl-CoA (MNXM1104266; chebi:57288), C23H34N7O17P3S, charge -4, SMILES CC(=O)SCCNC(=O)CCNC(=O)[C@H](O)C(C)(C)COP(=O)([O-])OP(=O)([O-])OC[C@H]1O[C@@H](N2C=NC3=C2N=CN=C3N)[C@H](O)[C@@H]1OP(=O)([O-])[O-]
- malonyl-CoA (MNXM1106093; chebi:57384), C24H33N7O19P3S, charge -5, SMILES CC(C)(COP(=O)([O-])OP(=O)([O-])OC[C@H]1O[C@@H](N2C=NC3=C2N=CN=C3N)[C@H](O)[C@@H]1OP(=O)([O-])[O-])[C@@H](O)C(=O)NCCC(=O)NCCSC(=O)CC(=O)[O-]
- H(+) (MNXM1; mnx:PROTON), H, charge 1, SMILES [H+]
- a holo acp domain within a [polyketide synthase] (MNXM3339; metacycM:Polyketide-ACP-Proteins), C14H25N3O8PS*2, charge -1, SMILES [*]N[C@@H](COP(=O)([O-])OCC(C)(C)[C@@H](O)C(=O)NCCC(=O)NCCS)C([*])=O
- CO2 (MNXM13; chebi:16526), CO2, charge 0, SMILES O=C=O
- 3,5,7,9,11,13,15,17,19-nonaoxoicosanoyl-[PKS-acp] (MNXM164199; metacycM:Nonaoxoicosanoyl-ACPs), C34H45N3O18PS*2, charge -1, SMILES [*]N[C@@H](COP(=O)([O-])OCC(C)(C)[C@@H](O)C(=O)NCCC(=O)NCCSC(=O)CC(=O)CC(=O)CC(=O)CC(=O)CC(=O)CC(=O)CC(=O)CC(=O)CC(C)=O)C([*])=O
- CoA (MNXM727276; chebi:57287), C21H32N7O16P3S, charge -4, SMILES CC(C)(COP(=O)([O-])OP(=O)([O-])OC[C@H]1O[C@@H](N2C=NC3=C2N=CN=C3N)[C@H](O)[C@@H]1OP(=O)([O-])[O-])[C@@H](O)C(=O)NCCC(=O)NCCS
EC numbers: 2.3.1

The same reaction in each source database:
- MetaCyc RXN-13383: a holo acp domain within a [polyketide synthase] + acetyl-CoA + 9 malonyl-CoA + 9 H+ => 3,5,7,9,11,13,15,17,19-nonaoxoicosanoyl-[PKS-acp] + 9 CO2 + 10 coenzyme A
- ModelSEED rxn47323: Acetyl-CoA + 9 H+ + 9 Malonyl-CoA + Polyketide-ACP-Proteins = 10 CoA + 9 CO2 + 3,5,7,9,11,13,15,17,19-nonaoxoicosanoyl-[PKS-acp]
